astilbin
Mus musculus, Comparative Toxicogenomics Database, MeSH C099069

Interactions in context:
- astilbin inhibits the reaction [Cisplatin results in decreased activity of CAT protein] (PMID 29471006)
- astilbin inhibits the reaction [Cisplatin results in increased expression of IL1B protein] (PMID 29471006)
- astilbin inhibits the reaction [Cisplatin results in increased expression of IL6 protein] (PMID 29471006)
- astilbin promotes the reaction [Cisplatin results in increased expression of NFE2L2 protein] (PMID 29471006)
- astilbin inhibits the reaction [Cisplatin results in increased expression of TNF protein] (PMID 29471006)

Effects on cell and tissue processes:
- astilbin inhibits the reaction [Cisplatin results in increased apoptotic process], in Kidney (PMID 29471006)
- astilbin inhibits the reaction [Cisplatin results in decreased glutathione biosynthetic process], in Kidney (PMID 29471006)
- astilbin inhibits the reaction [Cisplatin results in increased necrotic cell death], in Kidney (PMID 29471006)
- astilbin inhibits the reaction [Cisplatin results in decreased superoxide dismutase activity], in Kidney (PMID 29471006)
